ATP + UMP = ADP + UDP ( Pyrimidine Nucleotides and Nucleosides metabolism )

Organism: Homo sapiens
Source: INOH (Pathway Commons 12) MI0031338

Steps:

1. Phosphorylation
Inputs: ATP + UMP
Outputs: UDP + ADP
Reversible.
Compartment: cell
Catalyst: UMP-CMPK (CMPK1)
Where:
  UMP = uridine 5'-monophosphate
Follows, from another pathway: ATP + UDP = ADP + UTP ( Pyrimidine Nucleotides and Nucleosides metabolism ); UTP + AMP = UDP + ADP ( Pyrimidine Nucleotides and Nucleosides metabolism )

Participating genes (1): CMPK1